lead nitrate
Mus musculus, Comparative Toxicogenomics Database, MeSH C017461

Lead nitrate results in increased expression of protein:
- Acta1, Arhgdib, Hspa5, Krt14 (PMID 20435106)
- Bax, Casp3, Casp9, Rela (PMID 23451106)
- Cd86, Lamp1, Lamp2 (PMID 23376802)
- Il1b (PMID 16049268)

Lead nitrate results in increased expression of mRNA:
- Cyp51, Hmgcr, Il1a, Il1b (PMID 22293356)
- Gja5, RAD23 (PMID 11891201)
- Mt1, Snca (PMID 19542206)
- Nr5a2, Tnf (PMID 16049268)

Lead nitrate results in decreased expression of mRNA:
- Cyp7a1, Hnf4a, Nr0b2 (PMID 16049268)
- Casp7, Sp3 (PMID 11891201)

Lead nitrate results in decreased expression of protein:
- Apaf1, Bcl2, Nfkbia (PMID 23451106)

Lead nitrate results in increased phosphorylation of protein:
- Chuk, Mapk1, Mapk3 (PMID 23451106)

Lead nitrate results in decreased activity of protein:
- Cat, Gsr (PMID 23451106)

Lead nitrate affects the localization of protein:
- Mt1, Snca (PMID 19542206)

Interactions in context:
- [sodium arsenite co-treated with Cadmium Chloride co-treated with lead nitrate co-treated with Mercuric Chloride co-treated with chromium trioxide co-treated with chromium trioxide co-treated with manganese chloride co-treated with ferric chloride] results in decreased expression of ALB protein (PMID 39414706)
- [sodium arsenite co-treated with Cadmium Chloride co-treated with lead nitrate co-treated with Mercuric Chloride co-treated with chromium trioxide co-treated with chromium trioxide co-treated with manganese chloride co-treated with ferric chloride] results in increased expression of ALPL protein (PMID 39414706)
- mangiferin inhibits the reaction [lead nitrate results in decreased expression of APAF1 protein] (PMID 23451106)
- mangiferin inhibits the reaction [lead nitrate results in increased expression of BAX protein] (PMID 23451106)
- mangiferin inhibits the reaction [lead nitrate results in decreased expression of BCL2 protein] (PMID 23451106)
- mangiferin inhibits the reaction [lead nitrate results in increased expression of CASP3 protein] (PMID 23451106)
- [sodium arsenite co-treated with Cadmium Chloride co-treated with lead nitrate co-treated with Mercuric Chloride co-treated with chromium trioxide co-treated with chromium trioxide co-treated with manganese chloride co-treated with ferric chloride] results in increased expression of CASP3 protein (PMID 39414706)
- [sodium arsenite co-treated with Cadmium Chloride co-treated with lead nitrate co-treated with Mercuric Chloride co-treated with chromium trioxide co-treated with chromium trioxide co-treated with manganese chloride co-treated with ferric chloride] results in increased expression of CASP6 protein (PMID 39414706)
- lead nitrate affects the reaction [CASP7 affects the expression of MT1 mRNA] (PMID 11891201)
- lead nitrate affects the reaction [CASP7 affects the expression of MT2 mRNA] (PMID 11891201)
- [sodium arsenite co-treated with Cadmium Chloride co-treated with lead nitrate co-treated with Mercuric Chloride co-treated with chromium trioxide co-treated with chromium trioxide co-treated with manganese chloride co-treated with ferric chloride] results in increased expression of CASP8 protein (PMID 39414706)
- mangiferin inhibits the reaction [lead nitrate results in increased expression of CASP9 protein] (PMID 23451106)
- mangiferin inhibits the reaction [lead nitrate results in decreased activity of CAT protein] (PMID 23451106)
- lead nitrate affects the reaction [CCNG1 affects the expression of MT1 mRNA] (PMID 11891201)
- lead nitrate affects the reaction [CCNG1 affects the expression of MT2 mRNA] (PMID 11891201)
- mangiferin inhibits the reaction [lead nitrate results in increased phosphorylation of CHUK protein] (PMID 23451106)
- lead nitrate affects the reaction [CTNNA1 affects the expression of MT1 mRNA] (PMID 11891201)
- lead nitrate affects the reaction [CTNNA1 affects the expression of MT2 mRNA] (PMID 11891201)
- icaritin inhibits the reaction [[lead nitrate results in increased abundance of Lead] which results in decreased expression of and affects the localization of CTNNB1 protein] (PMID 30731080)
- icaritin inhibits the reaction [[lead nitrate results in increased abundance of Lead] which results in decreased expression of CTNNB1 mRNA] (PMID 30731080)
- [lead nitrate results in increased abundance of Lead] which results in decreased expression of and affects the localization of CTNNB1 protein (PMID 30731080)
- [lead nitrate results in increased abundance of Lead] which results in decreased expression of CTNNB1 mRNA (PMID 30731080)
- lead nitrate affects the reaction [CUX2 affects the expression of MT1 mRNA] (PMID 11891201)
- lead nitrate affects the reaction [CUX2 affects the expression of MT2 mRNA] (PMID 11891201)
- [IL1A gene mutant form co-treated with IL1B gene mutant form] inhibits the reaction [lead nitrate results in increased expression of CYP51 mRNA] (PMID 22293356)
- [IL1A gene mutant form co-treated with IL1B gene mutant form] inhibits the reaction [lead nitrate results in decreased expression of CYP7A1 mRNA] (PMID 22293356)
- icaritin inhibits the reaction [[lead nitrate results in increased abundance of Lead] which results in increased expression of DKK1 mRNA] (PMID 30731080)
- icaritin inhibits the reaction [[lead nitrate results in increased abundance of Lead] which results in increased expression of DKK1 protein] (PMID 30731080)
- [lead nitrate results in increased abundance of Lead] which results in increased expression of DKK1 mRNA (PMID 30731080)
- [lead nitrate results in increased abundance of Lead] which results in increased expression of DKK1 protein (PMID 30731080)
- lead nitrate affects the reaction [DNASE1 affects the expression of MT1 mRNA] (PMID 11891201)
- lead nitrate affects the reaction [DNASE1 affects the expression of MT2 mRNA] (PMID 11891201)
- EIF2AK1 gene mutant form results in increased susceptibility to lead nitrate (PMID 25411909)
- [lead nitrate co-treated with EIF2AK1 gene mutant form] results in increased abundance of Bilirubin (PMID 25411909)
- [lead nitrate co-treated with EIF2AK1 gene mutant form] results in increased abundance of Malondialdehyde (PMID 25411909)
- [lead nitrate co-treated with EIF2AK1 gene mutant form] results in increased expression of HAMP mRNA (PMID 25411909)
- lead nitrate affects the reaction [ERCC1 affects the expression of MT1 mRNA] (PMID 11891201)
- lead nitrate affects the reaction [ERCC1 affects the expression of MT2 mRNA] (PMID 11891201)
- lead nitrate affects the reaction [ERCC3 affects the expression of MT1 mRNA] (PMID 11891201)
- lead nitrate affects the reaction [ERCC3 affects the expression of MT2 mRNA] (PMID 11891201)
- lead nitrate affects the reaction [EZR affects the expression of MT1 mRNA] (PMID 11891201)
- lead nitrate affects the reaction [EZR affects the expression of MT2 mRNA] (PMID 11891201)
- lead nitrate affects the reaction [FOXA2 affects the expression of MT1 mRNA] (PMID 11891201)
- lead nitrate affects the reaction [FOXA2 affects the expression of MT2 mRNA] (PMID 11891201)
- lead nitrate affects the reaction [GJA5 affects the expression of MT1 mRNA] (PMID 11891201)
- lead nitrate affects the reaction [GJA5 affects the expression of MT2 mRNA] (PMID 11891201)
- lead nitrate affects the reaction [GJB2 affects the expression of MT1 mRNA] (PMID 11891201)
- lead nitrate affects the reaction [GJB2 affects the expression of MT2 mRNA] (PMID 11891201)
- [sodium arsenite co-treated with Cadmium Chloride co-treated with lead nitrate co-treated with Mercuric Chloride co-treated with chromium trioxide co-treated with chromium trioxide co-treated with manganese chloride co-treated with ferric chloride] results in increased expression of GOT1 protein (PMID 39414706)
- [sodium arsenite co-treated with Cadmium Chloride co-treated with lead nitrate co-treated with Mercuric Chloride co-treated with chromium trioxide co-treated with chromium trioxide co-treated with manganese chloride co-treated with ferric chloride] results in increased expression of GPT protein (PMID 39414706)
- lead nitrate affects the reaction [GRIN2A affects the expression of MT1 mRNA] (PMID 11891201)
- lead nitrate affects the reaction [GRIN2A affects the expression of MT2 mRNA] (PMID 11891201)
- icaritin inhibits the reaction [[lead nitrate results in increased abundance of Lead] which results in decreased phosphorylation of GSK3B protein] (PMID 30731080)
- [lead nitrate results in increased abundance of Lead] which results in decreased phosphorylation of GSK3B protein (PMID 30731080)
- mangiferin inhibits the reaction [lead nitrate results in decreased activity of GSR protein] (PMID 23451106)
- lead nitrate affects the reaction [GSTT1 affects the expression of MT1 mRNA] (PMID 11891201)
- lead nitrate affects the reaction [GSTT1 affects the expression of MT2 mRNA] (PMID 11891201)
- [IL1A gene mutant form co-treated with IL1B gene mutant form] inhibits the reaction [lead nitrate results in increased expression of HMGCR mRNA] (PMID 22293356)
- lead nitrate affects the reaction [HSP90AB1 affects the expression of MT1 mRNA] (PMID 11891201)
- lead nitrate affects the reaction [HSP90AB1 affects the expression of MT2 mRNA] (PMID 11891201)
- lead nitrate affects the reaction [IGF2 affects the expression of MT1 mRNA] (PMID 11891201)
- lead nitrate affects the reaction [IGF2 affects the expression of MT2 mRNA] (PMID 11891201)
- lead nitrate affects the reaction [IGFBP6 affects the expression of MT1 mRNA] (PMID 11891201)
- lead nitrate affects the reaction [IGFBP6 affects the expression of MT2 mRNA] (PMID 11891201)
- [IL1A gene mutant form co-treated with IL1B gene mutant form] inhibits the reaction [lead nitrate results in increased expression of TNF mRNA] (PMID 22293356)
- [IL1A gene mutant form co-treated with IL1B gene mutant form] results in decreased susceptibility to lead nitrate (PMID 22293356)
- [sodium arsenite co-treated with Cadmium Chloride co-treated with lead nitrate co-treated with Mercuric Chloride co-treated with chromium trioxide co-treated with chromium trioxide co-treated with manganese chloride co-treated with ferric chloride] results in increased expression of IL6 protein (PMID 39414706)
- lead nitrate affects the reaction [IL6RA affects the expression of MT1 mRNA] (PMID 11891201)
- lead nitrate affects the reaction [IL6RA affects the expression of MT2 mRNA] (PMID 11891201)
- [lead nitrate results in increased abundance of Lead] inhibits the reaction [Glucose results in increased secretion of INS1 protein] (PMID 33038468)
- lead nitrate affects the reaction [ITGA6 affects the expression of MT1 mRNA] (PMID 11891201)
- lead nitrate affects the reaction [ITGA6 affects the expression of MT2 mRNA] (PMID 11891201)
- lead nitrate affects the reaction [ITGAM affects the expression of MT1 mRNA] (PMID 11891201)
- lead nitrate affects the reaction [ITGAM affects the expression of MT2 mRNA] (PMID 11891201)
- lead nitrate affects the reaction [LTA affects the expression of MT1 mRNA] (PMID 11891201)
- lead nitrate affects the reaction [LTA affects the expression of MT2 mRNA] (PMID 11891201)
- mangiferin inhibits the reaction [lead nitrate results in increased phosphorylation of MAPK1 protein] (PMID 23451106)
- mangiferin inhibits the reaction [lead nitrate results in increased phosphorylation of MAPK3 protein] (PMID 23451106)
- lead nitrate affects the reaction [MCL1 affects the expression of MT1 mRNA] (PMID 11891201)
- lead nitrate affects the reaction [MCL1 affects the expression of MT2 mRNA] (PMID 11891201)
- lead nitrate affects the reaction [MET affects the expression of MT1 mRNA] (PMID 11891201)
- lead nitrate affects the reaction [MET affects the expression of MT2 mRNA] (PMID 11891201)
- lead nitrate affects the reaction [MGST1 affects the expression of MT1 mRNA] (PMID 11891201)
- lead nitrate affects the reaction [MGST1 affects the expression of MT2 mRNA] (PMID 11891201)
- lead nitrate affects the reaction [MYC affects the expression of MT1 mRNA] (PMID 11891201)
- lead nitrate affects the reaction [NFKBIB affects the expression of MT1 mRNA] (PMID 11891201)
- lead nitrate affects the reaction [NUMB affects the expression of MT1 mRNA] (PMID 11891201)
- lead nitrate affects the reaction [PIAS2 affects the expression of MT1 mRNA] (PMID 11891201)
- lead nitrate affects the reaction [POLD1 affects the expression of MT1 mRNA] (PMID 11891201)
- lead nitrate affects the reaction [POU3F3 affects the expression of MT1 mRNA] (PMID 11891201)
- lead nitrate affects the reaction [RAD23 affects the expression of MT1 mRNA] (PMID 11891201)
- lead nitrate affects the reaction [RBL2 affects the expression of MT1 mRNA] (PMID 11891201)
- lead nitrate affects the reaction [RUNX1 affects the expression of MT1 mRNA] (PMID 11891201)
- lead nitrate affects the reaction [SERPINA1B affects the expression of MT1 mRNA] (PMID 11891201)
- lead nitrate affects the reaction [SOCS1 affects the expression of MT1 mRNA] (PMID 11891201)
- lead nitrate affects the reaction [SP3 affects the expression of MT1 mRNA] (PMID 11891201)
- lead nitrate affects the reaction [SQSTM1 affects the expression of MT1 mRNA] (PMID 11891201)
- lead nitrate affects the reaction [SUMO1 affects the expression of MT1 mRNA] (PMID 11891201)
- lead nitrate affects the reaction [TBX2 affects the expression of MT1 mRNA] (PMID 11891201)
- lead nitrate affects the reaction [TNFRSF1A affects the expression of MT1 mRNA] (PMID 11891201)
- lead nitrate affects the reaction [TNFRSF1B affects the expression of MT1 mRNA] (PMID 11891201)
- lead nitrate affects the reaction [TRIM27 affects the expression of MT1 mRNA] (PMID 11891201)
- lead nitrate affects the reaction [TSG101 affects the expression of MT1 mRNA] (PMID 11891201)
- lead nitrate affects the reaction [TTF1 affects the expression of MT1 mRNA] (PMID 11891201)
- lead nitrate affects the reaction [WNT4 affects the expression of MT1 mRNA] (PMID 11891201)
- lead nitrate affects the reaction [ZFHX3 affects the expression of MT1 mRNA] (PMID 11891201)
- MT1 protein promotes the reaction [lead nitrate results in increased expression of SNCA mRNA] (PMID 19542206)
- MT1 results in decreased susceptibility to lead nitrate (PMID 11891201)
- lead nitrate affects the reaction [MYC affects the expression of MT2 mRNA] (PMID 11891201)
- lead nitrate affects the reaction [NFKBIB affects the expression of MT2 mRNA] (PMID 11891201)
- lead nitrate affects the reaction [NUMB affects the expression of MT2 mRNA] (PMID 11891201)
- lead nitrate affects the reaction [PIAS2 affects the expression of MT2 mRNA] (PMID 11891201)
- lead nitrate affects the reaction [POLD1 affects the expression of MT2 mRNA] (PMID 11891201)
- lead nitrate affects the reaction [POU3F3 affects the expression of MT2 mRNA] (PMID 11891201)
- lead nitrate affects the reaction [RAD23 affects the expression of MT2 mRNA] (PMID 11891201)
- lead nitrate affects the reaction [RBL2 affects the expression of MT2 mRNA] (PMID 11891201)
- lead nitrate affects the reaction [RUNX1 affects the expression of MT2 mRNA] (PMID 11891201)
- lead nitrate affects the reaction [SERPINA1B affects the expression of MT2 mRNA] (PMID 11891201)
- lead nitrate affects the reaction [SOCS1 affects the expression of MT2 mRNA] (PMID 11891201)
- lead nitrate affects the reaction [SP3 affects the expression of MT2 mRNA] (PMID 11891201)
- lead nitrate affects the reaction [SQSTM1 affects the expression of MT2 mRNA] (PMID 11891201)
- lead nitrate affects the reaction [SUMO1 affects the expression of MT2 mRNA] (PMID 11891201)
- lead nitrate affects the reaction [TBX2 affects the expression of MT2 mRNA] (PMID 11891201)
- lead nitrate affects the reaction [TNFRSF1A affects the expression of MT2 mRNA] (PMID 11891201)
- lead nitrate affects the reaction [TNFRSF1B affects the expression of MT2 mRNA] (PMID 11891201)
- lead nitrate affects the reaction [TRIM27 affects the expression of MT2 mRNA] (PMID 11891201)
- lead nitrate affects the reaction [TSG101 affects the expression of MT2 mRNA] (PMID 11891201)
- lead nitrate affects the reaction [TTF1 affects the expression of MT2 mRNA] (PMID 11891201)
- lead nitrate affects the reaction [WNT4 affects the expression of MT2 mRNA] (PMID 11891201)
- lead nitrate affects the reaction [ZFHX3 affects the expression of MT2 mRNA] (PMID 11891201)
- MT2 results in decreased susceptibility to lead nitrate (PMID 11891201)
- mangiferin inhibits the reaction [lead nitrate results in decreased expression of NFKBIA protein] (PMID 23451106)
- mangiferin inhibits the reaction [lead nitrate results in increased expression of RELA protein] (PMID 23451106)
- icaritin inhibits the reaction [[lead nitrate results in increased abundance of Lead] which results in decreased expression of RUNX2 mRNA] (PMID 30731080)
- icaritin inhibits the reaction [[lead nitrate results in increased abundance of Lead] which results in decreased expression of RUNX2 protein] (PMID 30731080)
- [lead nitrate results in increased abundance of Lead] which results in decreased expression of RUNX2 mRNA (PMID 30731080)
- [lead nitrate results in increased abundance of Lead] which results in decreased expression of RUNX2 protein (PMID 30731080)
- [sodium arsenite co-treated with Cadmium Chloride co-treated with lead nitrate co-treated with Mercuric Chloride co-treated with chromium trioxide co-treated with chromium trioxide co-treated with manganese chloride co-treated with ferric chloride] results in increased expression of TNF protein (PMID 39414706)
- [lead nitrate results in increased abundance of Lead] inhibits the reaction [Hydrocortisone results in increased expression of TSC22D3 mRNA] (PMID 29957541)
- icaritin inhibits the reaction [[lead nitrate results in increased abundance of Lead] which results in decreased expression of WNT3A mRNA] (PMID 30731080)
- icaritin inhibits the reaction [[lead nitrate results in increased abundance of Lead] which results in decreased expression of WNT3A protein] (PMID 30731080)
- [lead nitrate results in increased abundance of Lead] which results in decreased expression of WNT3A mRNA (PMID 30731080)
- [lead nitrate results in increased abundance of Lead] which results in decreased expression of WNT3A protein (PMID 30731080)

Effects on cell and tissue processes:
- lead nitrate results in increased activation of cysteine-type endopeptidase activity involved in apoptotic process, in Hepatocytes (PMID 23451106)
- mangiferin inhibits the reaction [lead nitrate results in increased activation of cysteine-type endopeptidase activity involved in apoptotic process], in Hepatocytes (PMID 23451106)
- lead nitrate results in increased apoptotic DNA fragmentation, in Hepatocytes (PMID 23451106)
- mangiferin inhibits the reaction [lead nitrate results in increased apoptotic DNA fragmentation], in Hepatocytes (PMID 23451106)
- [lead nitrate results in increased abundance of Lead] which affects ATP metabolic process, in Insulin-Secreting Cells, Cells, Cultured (PMID 33038468)
- [[lead nitrate results in increased abundance of Lead] which affects ATP metabolic process] which results in decreased abundance of Adenosine Triphosphate, in Insulin-Secreting Cells, Cells, Cultured (PMID 33038468)
- icaritin inhibits the reaction [[lead nitrate results in increased abundance of Lead] inhibits the reaction [[Ascorbic Acid co-treated with beta-glycerophosphoric acid] results in increased bone mineralization]], in Bone and Bones, Cell Line (PMID 30731080)
- [lead nitrate results in increased abundance of Lead] inhibits the reaction [[Ascorbic Acid co-treated with beta-glycerophosphoric acid] results in increased bone mineralization], in Bone and Bones, Cell Line (PMID 30731080)
- [lead nitrate results in increased abundance of Lead] which results in decreased cellular respiration, in Insulin-Secreting Cells, Cells, Cultured (PMID 33038468)
- [lead nitrate results in increased abundance of Lead] which results in decreased cytochrome-c oxidase activity, in Insulin-Secreting Cells, Cells, Cultured, Mitochondria (PMID 33038468)
- lead nitrate results in increased ERK1 and ERK2 cascade, in Hepatocytes (PMID 23451106)
- mangiferin inhibits the reaction [lead nitrate results in increased ERK1 and ERK2 cascade], in Hepatocytes (PMID 23451106)
- lead nitrate results in decreased erythrocyte enucleation, in Fetus, Liver, Erythroid Precursor Cells, Cells, Cultured (PMID 25411909)
- lead nitrate results in increased I-kappaB kinase/NF-kappaB signaling, in Hepatocytes (PMID 23451106)
- mangiferin inhibits the reaction [lead nitrate results in increased I-kappaB kinase/NF-kappaB signaling], in Hepatocytes (PMID 23451106)
- lead nitrate results in increased JNK cascade, in Hepatocytes (PMID 23451106)
- mangiferin inhibits the reaction [lead nitrate results in increased JNK cascade], in Hepatocytes (PMID 23451106)
- [lead nitrate results in increased abundance of Lead] which affects lactate metabolic process, in Insulin-Secreting Cells, Cells, Cultured (PMID 33038468)
- [[lead nitrate results in increased abundance of Lead] which affects lactate metabolic process] which results in increased abundance of Lactic Acid, in Insulin-Secreting Cells, Cells, Cultured (PMID 33038468)
- [sodium arsenite co-treated with Cadmium Chloride co-treated with lead nitrate co-treated with Mercuric Chloride co-treated with chromium trioxide co-treated with chromium trioxide co-treated with manganese chloride co-treated with ferric chloride] results in increased membrane lipid catabolic process, in Liver (PMID 39414706)
- [lead nitrate results in increased abundance of Lead] which affects mitochondrial membrane, in Insulin-Secreting Cells, Cells, Cultured, Mitochondrial Membranes (PMID 33038468)
- [[lead nitrate results in increased abundance of Lead] which affects mitochondrial membrane] which results in decreased abundance of Arachidonic Acid, in Insulin-Secreting Cells, Cells, Cultured, Mitochondrial Membranes (PMID 33038468)
- [[lead nitrate results in increased abundance of Lead] which affects mitochondrial membrane] which results in decreased abundance of Fatty Acids, in Insulin-Secreting Cells, Cells, Cultured, Mitochondrial Membranes (PMID 33038468)
- [[lead nitrate results in increased abundance of Lead] which affects mitochondrial membrane] which results in decreased abundance of Palmitic Acid, in Insulin-Secreting Cells, Cells, Cultured, Mitochondrial Membranes (PMID 33038468)
- [[lead nitrate results in increased abundance of Lead] which affects mitochondrial membrane] which results in decreased abundance of stearic acid, in Insulin-Secreting Cells, Cells, Cultured, Mitochondrial Membranes (PMID 33038468)
- [[lead nitrate results in increased abundance of Lead] which affects mitochondrial membrane] which results in increased abundance of Docosahexaenoic Acids, in Insulin-Secreting Cells, Cells, Cultured, Mitochondrial Membranes (PMID 33038468)
- [[lead nitrate results in increased abundance of Lead] which affects mitochondrial membrane] which results in increased abundance of Linoleic Acid, in Insulin-Secreting Cells, Cells, Cultured, Mitochondrial Membranes (PMID 33038468)
- [[lead nitrate results in increased abundance of Lead] which affects mitochondrial membrane] which results in increased abundance of palmitoleic acid, in Insulin-Secreting Cells, Cells, Cultured, Mitochondrial Membranes (PMID 33038468)
- [lead nitrate results in increased abundance of Lead] which affects mitochondrial membrane organization, in Insulin-Secreting Cells, Cells, Cultured, Mitochondrial Membranes (PMID 33038468)
- [[lead nitrate results in increased abundance of Lead] which affects mitochondrial membrane organization] which results in increased potassium ion transport, in Insulin-Secreting Cells, Cells, Cultured, Mitochondrial Membranes (PMID 33038468)
- [[lead nitrate results in increased abundance of Lead] which affects mitochondrial membrane organization] which results in increased proton transmembrane transport, in Insulin-Secreting Cells, Cells, Cultured, Mitochondrial Membranes (PMID 33038468)
- [lead nitrate results in increased abundance of Lead] which results in decreased NADH dehydrogenase (ubiquinone) activity, in Insulin-Secreting Cells, Cells, Cultured, Mitochondria (PMID 33038468)
- [sodium arsenite co-treated with Cadmium Chloride co-treated with lead nitrate co-treated with Mercuric Chloride co-treated with chromium trioxide co-treated with chromium trioxide co-treated with manganese chloride co-treated with ferric chloride] results in increased negative regulation of catalase activity, in Liver (PMID 39414706)
- [sodium arsenite co-treated with Cadmium Chloride co-treated with lead nitrate co-treated with Mercuric Chloride co-treated with chromium trioxide co-treated with chromium trioxide co-treated with manganese chloride co-treated with ferric chloride] results in increased negative regulation of glutathione biosynthetic process, in Liver (PMID 39414706)
- lead nitrate affects negative regulation of mitochondrial membrane potential, in Hepatocytes (PMID 23451106)
- mangiferin inhibits the reaction [lead nitrate affects negative regulation of mitochondrial membrane potential], in Hepatocytes (PMID 23451106)
- [sodium arsenite co-treated with Cadmium Chloride co-treated with lead nitrate co-treated with Mercuric Chloride co-treated with chromium trioxide co-treated with chromium trioxide co-treated with manganese chloride co-treated with ferric chloride] results in increased negative regulation of superoxide dismutase activity, in Liver (PMID 39414706)
- [lead nitrate results in increased abundance of Lead] inhibits the reaction [[Ascorbic Acid co-treated with beta-glycerophosphoric acid] results in increased osteoblast differentiation], in Bone and Bones, Cell Line (PMID 30731080)
- lead nitrate results in increased p38MAPK cascade, in Hepatocytes (PMID 23451106)
- mangiferin inhibits the reaction [lead nitrate results in increased p38MAPK cascade], in Hepatocytes (PMID 23451106)
- [lead nitrate co-treated with EIF2AK1 gene mutant form] results in increased positive regulation of apoptotic process, in Bone Marrow (PMID 25411909)
- [lead nitrate co-treated with EIF2AK1 gene mutant form] results in increased positive regulation of apoptotic process, in Spleen (PMID 25411909)
- lead nitrate results in increased positive regulation of apoptotic process, in Spleen (PMID 25411909)
- lead nitrate results in increased positive regulation of apoptotic process, in Bone Marrow (PMID 25411909)
- [lead nitrate co-treated with EIF2AK1 gene mutant form] results in increased positive regulation of erythrocyte differentiation, in Bone Marrow (PMID 25411909)
- [lead nitrate co-treated with EIF2AK1 gene mutant form] results in increased positive regulation of erythrocyte differentiation, in Spleen (PMID 25411909)
- [sodium arsenite co-treated with Cadmium Chloride co-treated with lead nitrate co-treated with Mercuric Chloride co-treated with chromium trioxide co-treated with chromium trioxide co-treated with manganese chloride co-treated with ferric chloride] results in increased positive regulation of inflammatory response, in Liver (PMID 39414706)
- lead nitrate results in increased reactive oxygen species metabolic process, in Hepatocytes (PMID 23451106)
- mangiferin inhibits the reaction [lead nitrate results in increased reactive oxygen species metabolic process], in Hepatocytes (PMID 23451106)
- [lead nitrate results in increased abundance of Lead] which affects regulation of mitochondrial membrane potential, in Insulin-Secreting Cells, Cells, Cultured, Mitochondria (PMID 33038468)
- lead nitrate results in increased release of cytochrome c from mitochondria, in Hepatocytes (PMID 23451106)
- mangiferin inhibits the reaction [lead nitrate results in increased release of cytochrome c from mitochondria], in Hepatocytes (PMID 23451106)
- [lead nitrate co-treated with EIF2AK1 gene mutant form] results in increased sequestering of iron ion, in Spleen (PMID 25411909)
- [lead nitrate results in increased abundance of Lead] which results in decreased succinate dehydrogenase (ubiquinone) activity, in Insulin-Secreting Cells, Cells, Cultured, Mitochondria (PMID 33038468)
- [lead nitrate results in increased abundance of Lead] which results in decreased ubiquinol-cytochrome-c reductase activity, in Insulin-Secreting Cells, Cells, Cultured, Mitochondria (PMID 33038468)
